Relations of Homo sapiens nucleoside 5'-triphoshate in HumanCyc, through Pathway Commons
The pairs below are inferred automatically from reactions and complexes. Any citations are for those, not for the pair itself.

nucleoside 5'-triphoshate is produced from nucleoside 5'-diphosphate(3-).
nucleoside 5'-triphoshate is used to produce mononucleotide.
nucleoside 5'-triphoshate reacts with adenosine 5'-monophosphate(2-).